Por: innate immunity interactions
Curated in InnateDB. Organism: Mus musculus.

Tal1 interacts with Por (physical association; Por dna). chromatin immunoprecipitation assay, hematopoietic progenitor cell, hematopoietic cell line, PMID 19346495